STIP1: pathway-derived functional interactions
Reactome functional interaction network. Organism: Homo sapiens.

STIP1 is functionally linked, without direction, to [same complex, shared input] FKBP4, FKBP5, HSP90AA1, HSP90AB1, HSPA1B, HSPA8, RND1.
STIP1 is functionally linked, without direction, to [shared input] DNAJA1, DNAJA2, DNAJA4, PTGES3.